methoxyamine
Gallus gallus, Comparative Toxicogenomics Database, MeSH C005214

Effects on cell and tissue processes:
- methoxyamine inhibits the reaction [Formaldehyde results in increased cell death], in Lymphocytes, Cell Line, Tumor (PMID 32876438)
